# Nuclear receptor subfamily 5 group A member 2 (gene NR5A2, UniProt O00482, HMDBP12658); also called Alpha-1-fetoprotein transcription factor, B1-binding factor, CYP7A promoter-binding factor, Hepatocytic transcription factor, Liver receptor homolog 1, hB1F, LRH-1

Organism: Homo sapiens
Specific function: Nuclear receptor that acts as a key metabolic sensor by regulating the expression of genes involved in bile acid synthesis, cholesterol homeostasis and triglyceride synthesis. Together with the oxysterol receptors NR1H3/LXR-alpha and NR1H2/LXR-beta, acts as an essential transcriptional regulator of lipid metabolism. Plays an anti-inflammatory role during the hepatic acute phase response by acting as a corepressor: inhibits the hepatic acute phase response by preventing dissociation of the N-Cor corepressor complex (PubMed:20159957). Binds to the sequence element 5'-AACGACCGACCTTGAG-3' of the enhancer II of hepatitis B virus genes, a critical cis-element of their expression and regulation. May be responsible for the liver-specific activity of enhancer II, probably in combination with other hepatocyte transcription factors. Key regulator of cholesterol 7-alpha-hydroxylase gene (CYP7A) expression in liver. May also contribute to the regulation of pancreas-specific genes and play important roles in embryonic development. Activates the transcription of CYP2C38 (By similarity).
Domains: Hormone_recep (PF00104), zf-C4 (PF00105)

## Pathways
Maturity onset diabetes of the young (map04950)

## Associated metabolites
Bile acid

## Gene Ontology
Biological process: cellular response to leukemia inhibitory factor; epithelial cell differentiation; positive regulation of transcription, DNA-dependent; hormone-mediated signaling pathway; bile acid metabolic process; embryo development ending in birth or egg hatching; homeostatic process; transcription initiation from RNA polymerase II promoter; positive regulation of transcription from RNA polymerase II promoter; regulation of transcription from RNA polymerase II promoter; pancreas morphogenesis; calcineurin-mediated signaling; positive regulation of viral genome replication; regulation of transcription, DNA-dependent; regulation of cell proliferation; tissue development; cholesterol homeostasis
Cellular component: RNA polymerase II transcription regulator complex; cytoplasm; nucleus; nucleoplasm; chromatin
Molecular function: phospholipid binding; sequence-specific DNA binding transcription factor activity; sequence-specific DNA binding; RNA polymerase II core promoter proximal region sequence-specific DNA binding; transcription regulatory region sequence-specific DNA binding; sequence-specific double-stranded DNA binding; nuclear receptor activity; zinc ion binding; DNA binding; DNA-binding transcription activator activity, RNA polymerase II-specific; DNA-binding transcription factor activity, RNA polymerase II-specific; chromatin binding

## References
PMID 14702039, PMID 15489334, PMID 16710414, PMID 15707893, PMID 15897460, PMID 9786908, PMID 10359768, PMID 11595170, PMID 9858833, PMID 20159957, PMID 16289203, PMID 15723037